methylmercuric chloride
Callithrix jacchus, Comparative Toxicogenomics Database, MeSH C004925

Methylmercuric chloride affects the expression of protein:
- ACLY, ACYP2, ADD1, AGL, AK1, AK5, ALDH1L1, ALDH4A1, ALDH5A1, ALDH6A1, ANK3, ANXA11, AP2A2, APOE, ARL8B, ASRGL1, ATP1B3, ATP5PB, BPNT1, CDH13, CHMP1A, CLINT1, CMAS, CMPK1, CTNNA2, DCLK1, DGKB, DLAT, DNM1, DYNC1LI1, EIF4H, FASN, FBXO2, GANAB, GFAP, GLRX, GNAQ, GRIN2B, GUCY1A2, H2BC9, HP, HSD17B10, IMMT, KLC1, LAMTOR1, LAP3, LRP1, MAOB, MAP4, MRAS, MTHFD1, NCAN, NCS1, NDUFA8, NGEF, NNT, NSF, OGDHL, OGT, OSBPL1A, OXCT1, PC, PICALM, PITRM1, PKM, PPIA, PPP1CB, PPT1, PRKAR2B, PRKCB, PRNP, PSMA1, PSMB1, PSMB4, PSMB6, PSMC4, PURB, PYGM, RAB11A, RAB18, RAB35, RAB5A, RPL13, SCAMP5, SLC25A5, SNAP25, SRGAP2, TALDO1, TECR, TLN1, TUBA8, TUBB2A, TUBB4A, TWF2, TXNL1, TXNRD1, VARS1, VIM, WDR1 (PMID 27012723)

Methylmercuric chloride results in decreased expression of protein:
- ADD2, AMPH, ANK1, ANK2, ARF5, ATP2A2, ATP2B1, ATP2B2, ATP6V1D, ATP6V1H, BLVRB, BSN, C2CD5, CAMK2A, CAMKK2, CAP1, CCT3, CLTB, CMBL, CNTNAP1, DLG4, DMXL2, DNM1, DUSP3, EIF3A, ELAVL1, GMPS, GNAS, GNB5, GSK3A, HBB, HNRNPDL, HOMER3, HUWE1, IMMT, ITPKA, KGD4, L1CAM, LGALSL, LGI1, LRP1, LSAMP, MAPRE2, MAPRE3, MFN2, NAPB, NDRG4, NIPSNAP2, NONO, NRCAM, OPLAH, PAK1, PDK2, PIP4K2B, PITRM1, PLCB1, PSMC3, RAB11A, RAB3A, RBM14, RPL26, RUVBL1, RUVBL2, SCN2A, SEPTIN9, SGTA, SHANK1, SLC17A7, SLC6A1, SLC8A1, SLC8A2, SNAP25, SNRNP70, SPTAN1, SPTBN2, SRCIN1, SRGAP2, SUB1, SYP, SYT1, TLN2, TPD52, VPS29, VPS4A, XRCC5 (PMID 25809596)
- GPX1 (PMID 27012723)

Methylmercuric chloride results in increased expression of protein:
- CD81, CKB, CRYAB, CYFIP2, DGLUCY, EIF2S2, FBXO2, GLUD1, GNAQ, GYG1, KCNJ10, PHGDH, PPIA, TUBA1A, TUBB, VCP (PMID 25809596)
- AIF1, AQP4, GFAP (PMID 22863855)
- DLG4, DYNC1LI2 (PMID 27012723)

Methylmercuric chloride results in increased expression of mRNA:
- AQP4, GFAP (PMID 22863855)

Methylmercuric chloride results in decreased expression of protein alternative form:
- NCAN (PMID 25809596)
